Organism: Bos taurus
Type: enzyme
General function: Involved in purinergic nucleotide receptor activity, G-
Specific function: Receptor for endocannabinoid N-arachidonyl glycine (NAGly). However, conflicting results about the role of NAGly as an agonist are reported. Can also be activated by plant-derived and synthetic cannabinoid agonists. The activity of this receptor is mediated by G proteins which inhibit adenylyl cyclase. May contribute to regulation of the immune system. Is required for normal homeostasis of CD8+ subsets of intraepithelial lymphocytes (IELs) (CD8alphaalpha and CD8alphabeta IELs) in small intstine by supporting preferential migration of CD8 alphaalpha T-cells to intraepithelial compartment over lamina propria compartment, and by mediating their reconstitution into small intestine after bone marrow transplant. Plays a role in hypotensive responses, mediating reduction in intraocular and blood pressure. Mediates NAGly-induced process of reorganization of actin filaments and induction of acrosomal exocytosis.

## Associated metabolites
Glycine

Protein: N-arachidonyl glycine receptor (gene GPR18, UniProt Q3T0E9, BMDBP02240)